Ncf2 (MGI:MGI:97284)
Organism: Mus musculus
Type: Gene Ontology causal activity model

Annotated activities:
- Ncf2 acts causally upstream of or within superoxide anion generation [direct assay: PMID 9490028]
- Ncf2 acts causally upstream of or within superoxide metabolic process [sequence orthology: PMID 10647999]
- Ncf2 acts causally upstream of or within NADP+ catabolic process [sequence orthology: PMID 10647999]
- Ncf2 has protein binding [physical interaction: PMID 9490028]
- Ncf2 has protein binding; input Ncf1 [physical interaction: PMID 9490028]
- Ncf2 has protein binding; input Ncf4 [physical interaction: PMID 9490028]
- Ncf2 has small GTPase binding [physical interaction: PMID 9490028]
Other statements:
- Ncf2 (contributes to superoxide-generating NAD(P)H oxidase activity) [direct assay: PMID 9490028]
- Ncf2 (located in acrosomal vesicle) [direct assay: PMID 15850784]
- Ncf2 (located in cytoplasm) [direct assay: PMID 15850784]
- Ncf2 (located in cytosol) [sequence orthology: PMID 10647999]
- superoxide-generating NAD(P)H oxidase activity